MNXR157354: Fatty Acid Beta Oxidation (C16:3->C14:3), Mitochondrial

Reaction: NADH (MNXM10) + acetyl-CoA (MNXM1104266) + FADH2 (MNXM1105762) + 3 H(+) (MNXM1) + 5,8,11-Tetradecatrienoyl Coenzyme A (MNXM744458) = FAD (MNXM1364149) + CoA (MNXM727276) + (7Z,10Z,13Z)-hexadecatrienoyl-CoA (MNXM744733) + NAD(+) (MNXM8) + H2O (WATER)
Mass and charge balanced.
Compounds:
- NADH (MNXM10; chebi:57945), C21H27N7O14P2, charge -2, SMILES NC(=O)C1=CN([C@@H]2O[C@H](COP(=O)([O-])OP(=O)([O-])OC[C@H]3O[C@@H](N4C=NC5=C4N=CN=C5N)[C@H](O)[C@@H]3O)[C@@H](O)[C@H]2O)C=CC1
- acetyl-CoA (MNXM1104266; chebi:57288), C23H34N7O17P3S, charge -4, SMILES CC(=O)SCCNC(=O)CCNC(=O)[C@H](O)C(C)(C)COP(=O)([O-])OP(=O)([O-])OC[C@H]1O[C@@H](N2C=NC3=C2N=CN=C3N)[C@H](O)[C@@H]1OP(=O)([O-])[O-]
- FADH2 (MNXM1105762; chebi:58307), C27H33N9O15P2, charge -2, SMILES CC1=CC2=C(C=C1C)N(C[C@H](O)[C@H](O)[C@H](O)COP(=O)([O-])OP(=O)([O-])OC[C@H]1O[C@@H](N3C=NC4=C3N=CN=C4N)[C@H](O)[C@@H]1O)C1=C(N2)C(=O)NC(=O)N1
- H(+) (MNXM1; mnx:PROTON), H, charge 1, SMILES [H+]
- 5,8,11-Tetradecatrienoyl Coenzyme A (MNXM744458; biggM:5tedtricoa), C35H52N7O17P3S, charge -4, SMILES CC/C=C\C/C=C\C/C=C\CCCC(=O)SCCNC(=O)CCNC(=O)C(O)C(C)(C)COP(=O)([O-])OP(=O)([O-])OC[C@H]1O[C@@H](N2C=NC3=C2N=CN=C3N)[C@@H](O)[C@H]1OP(=O)([O-])[O-]
- FAD (MNXM1364149; chebi:57692), C27H33N9O15P2, charge 0, SMILES CC1=CC2=C(C=C1C)N(C[C@H](O)[C@H](O)[C@H](O)COP(=O)(O)OP(=O)(O)OC[C@H]1O[C@@H](N3C=NC4=C3N=CN=C4N)[C@H](O)[C@@H]1O)C1=NC(=O)NC(=O)C1=N2
- CoA (MNXM727276; chebi:57287), C21H32N7O16P3S, charge -4, SMILES CC(C)(COP(=O)([O-])OP(=O)([O-])OC[C@H]1O[C@@H](N2C=NC3=C2N=CN=C3N)[C@H](O)[C@@H]1OP(=O)([O-])[O-])[C@@H](O)C(=O)NCCC(=O)NCCS
- (7Z,10Z,13Z)-hexadecatrienoyl-CoA (MNXM744733; chebi:177091), C37H56N7O17P3S, charge -4, SMILES CC/C=C\C/C=C\C/C=C\CCCCCC(=O)SCCNC(=O)CCNC(=O)[C@H](O)C(C)(C)COP(=O)([O-])OP(=O)([O-])OC[C@H]1O[C@@H](N2C=NC3=C2N=CN=C3N)[C@H](O)[C@@H]1OP(=O)([O-])[O-]
- NAD(+) (MNXM8; chebi:57540), C21H26N7O14P2, charge -1, SMILES NC(=O)C1=CC=C[N+]([C@@H]2O[C@H](COP(=O)([O-])OP(=O)([O-])OC[C@H]3O[C@@H](N4C=NC5=C4N=CN=C5N)[C@H](O)[C@@H]3O)[C@@H](O)[C@H]2O)=C1
- H2O (WATER; mnx:WATER), H2O, charge 0, SMILES [H]O[H]

The same reaction in each source database:
- BiGG FAOXC163C143m (Fatty Acid Beta Oxidation (C16:3->C14:3), Mitochondrial): Acetyl-CoA + Flavin adenine dinucleotide reduced + H+ + Nicotinamide adenine dinucleotide - reduced + 5,8,11-Tetradecatrienoyl Coenzyme A = Coenzyme A + Flavin adenine dinucleotide oxidized + H2O H2O + Nicotinamide adenine dinucleotide + 7,10,13-Hexadecatrienoyl Coenzyme A
